Gene set: LEEA_WS-2_C58-GV3101-AT-6HPI_DN
Species: Arabidopsis thaliana
Database: PlantGSEA
Description: Down- regulated expressed Arabidopsis thaliana (Ws-2) genes _Supplemental Figure 4 that are affected either by C58 or GV3101 at 6 hpi (DatasetsS 1 PubmedID:19794116)

Agrobacterium tumefaciens causes crown gall disease by transferring and integrating bacterial DNA (T-DNA) into the plant genome. To examine the physiological changes and adaptations during Agrobacterium-induced tumor development, we compared the profiles of salicylic acid (SA), ethylene (ET), jasmonic acid (JA), and auxin (indole-3-acetic acid [IAA]) with changes in the Arabidopsis thaliana transcriptome. Our Data indicate that host responses were much stronger toward the oncogenic strain C58 than to the disarmed strain GV3101 and that auxin acts as a key modulator of the Arabidopsis¨CAgrobacterium interaction. at initiation of infection, elevated levels of IAA and ET were associated with the induction of host genes involved in IAA, but not ET signaling. After T-DNA integration, SA as well as IAA and ET accumulated, but JA did not. This did not correlate with SA-controlled pathogenesis-related gene expression in the host, although high SA levels in mutant plants prevented tumor development, while low levels promoted it. Our Data are consistent with a scenario in which ET and later on SA control virulence of agrobacteria, whereas ET and auxin stimulate neovascularization during tumor formation. We suggest that crosstalk among IAA, ET, and SA balances pathogen defense launched by the host and tumor growth initiated by agrobacteria
Authors: Liming Lai and Xijin Ge
Collection: Literature

Genes (81):
ABCG20, ABCG6, AGT, AT1G54540, AT1G68570, AT1G68850, AT1G74460, AT1G74840, AT1G76590, AT1G80440, AT2G16660, AT2G18370, AT2G21100, AT2G22510, AT2G23540, AT2G24550, AT2G28200, AT2G32150, AT2G47200, AT2G48130, AT3G15450, AT3G15630, AT3G22600, AT3G22620, AT3G50400,
AT3G58550, AT3G59940, AT3G62550, AT3G62730, AT4G09760, AT4G24140, AT4G36610, AT4G38080, AT5G09480, AT5G18130, AT5G37690, AT5G50450, AT5G61590, BAT5, BCAT4, BGAL2, BGLU45, BGLU46, BXL1, bZIP1, COL5, COR15B, CYP83A1, CYP86A1, DIN10,
EDA4, ERD5, ERF104, EXL2, EXL4, EXLA1, FACT, FAR1, GolS1, GPAT5, HA4, HSPRO2, IPMI1, J11, J8, LAC3, LOX1, MAM1, MEE14, MIOX2, MT1C, NPC4, PELPK1, PELPK2, PGL1,
PLPB, PP2-A13, RWP1, TCH4, TIFY7, TPS8
